# WD repeat-containing protein 48
KEGG ortholog K15361
Symbol: WDR48, UAF1

Pathways:
* Fanconi anemia pathway (map03460)

Functional classification:
* KEGG Orthology (KO) > Brite Hierarchies > Protein families: genetic information processing > DNA repair and recombination proteins
* DNA repair and recombination proteins > Eukaryotic type > DSBR (double strand breaks repair) > FA (Fanconi anemia) pathway > Other FA pathway factors

Genes in model organisms:
* Homo sapiens (human): WDR48
* Mus musculus (house mouse): Wdr48
* Drosophila melanogaster (fruit fly): CG9062
* Caenorhabditis elegans (nematode): wdr-48
* Saccharomyces cerevisiae (budding yeast): DUF1
* Arabidopsis thaliana (thale cress): LRS1
* Rattus norvegicus (rat): Wdr48
* Danio rerio (zebrafish): wdr48b, wdr48a
* Schizosaccharomyces pombe (fission yeast): bun107
* Oryza sativa japonica (Japanese rice): 4351590

References:
* Cohn MA et al. A UAF1-containing multisubunit protein complex regulates the Fanconi anemia pathway. Mol Cell 28:786-97 (2007) doi:10.1016/j.molcel.2007.09.031
* Murai J et al. The USP1/UAF1 Complex Promotes Double-Strand Break Repair through Homologous Recombination. Mol Cell Biol 31:2462-9 (2011) doi:10.1128/MCB.05058-11
